Compound: 9,10-Epoxy-18-hydroxystearate
KEGG compound C19620

Properties:
  Formula: C18H34O4
  Exact mass: 314.2457
  Mol weight: 314.46

Reactions:
  9,10-Epoxystearate + NADPH + Oxygen + H+ <=> 9,10-Epoxy-18-hydroxystearate + NADP+ + H2O (R09453, EC 1.14.-.-)
  18-Hydroxyoleate + Lipid hydroperoxide <=> 9,10-Epoxy-18-hydroxystearate + Alcohol (R09463, EC 1.11.2.3)
  9,10-Epoxy-18-hydroxystearate + H2O <=> 9,10,18-Trihydroxystearate (R09464, EC 3.3.2.-)

Pathways:
  Cutin, suberine and wax biosynthesis (map00073)

Cross-references:
  PubChem: 135626108
  ChEBI: 133381
  KNApSAcK: C00034432
